Disease: Palmoplantar keratoderma and congenital alopecia
KEGG disease H02844
Category: Congenital malformation

Palmoplantar keratoderma and congenital alopecia (PPKCA) is a rare autosomal dominant disorder characterized by severe skin hyperkeratosis, congenital alopecia and leukonychia totalis. It has been reported that mutations in GJA1 cause this disorder. GJA1 encodes a gap junction protein connexin 43 which is ubiquitously expressed in various organs, including the epidermis and hair follicles.

## Genes
- GJA1 (gap junction protein alpha 1)

## Classification
- Human diseases in ICD-11 classification > 14 Diseases of the skin > Skin disorders involving specific cutaneous structures > Disorders of the epidermis and epidermal appendages > Disorders of epidermal keratinisation > ED55  Palmoplantar keratodermas

## Cross-references
- ICD-11: ED55
- OMIM: 104100

## References
- Wang H et al. Exome sequencing reveals mutation in GJA1 as a cause of keratoderma-hypotrichosis-leukonychia totalis syndrome. Hum Mol Genet 24:243-50 (2015) doi:10.1093/hmg/ddu442
